Relations of Homo sapiens SUMO2P18 in Comparative Toxicogenomics Database, through Pathway Commons

SUMO2P18 is affected by aristolochic acid A [PMID 33212167].